MNXR174003: farnesylated protein C-terminal O-methyltransferase

Reaction: S-adenosyl-L-homocysteine + PROTEIN-C-TERMINAL-S-FARNESYL-L-CYSTEINE = S-adenosyl-L-methionine + PROTEIN-C-TERMINAL-S-ETC-CYSTEINE
Mass and charge balanced.
Compounds:
- S-adenosyl-L-homocysteine (MNXM1102167; chebi:57856), C14H20N6O5S, charge 0, SMILES NC1=NC=NC2=C1N=CN2[C@@H]1O[C@H](CSCC[C@H]([NH3+])C(=O)[O-])[C@@H](O)[C@H]1O
- PROTEIN-C-TERMINAL-S-FARNESYL-L-CYSTEINE (MNXM726297; seedM:cpd27816), C21H35N2O3S*2, charge 1, SMILES [*][NH2+][C@@H]([*])C(=O)N[C@@H](CSC/C=C(\C)CC/C=C(\C)CCC=C(C)C)C(=O)OC
- S-adenosyl-L-methionine (MNXM1363767; chebi:59789), C15H23N6O5S, charge 1, SMILES C[S+](CC[C@H]([NH3+])C(=O)[O-])C[C@H]1O[C@@H](N2C=NC3=C2N=CN=C3N)[C@H](O)[C@@H]1O
- PROTEIN-C-TERMINAL-S-ETC-CYSTEINE (MNXM741315; seedM:cpd27815), C20H32N2O3S*2, charge 0, SMILES [*][NH2+][C@@H]([*])C(=O)N[C@@H](CSC/C=C(\C)CC/C=C(\C)CCC=C(C)C)C(=O)[O-]
EC numbers: 2.1.1.100 (protein-S-isoprenylcysteine O-methyltransferase)

The same reaction in each source database:
- ModelSEED rxn17402 (farnesylated protein C-terminal O-methyltransferase; 2.1.1.100-RXN.c; S-adenosyl-L-methionine:protein-C-terminal-S-farnesyl-L-cysteine O-methyltransferase; S-farnesylcysteine methyltransferase; farnesyl cysteine C-terminal methyltransferase; farnesyl-protein carboxymethyltransferase; isoprenylated protein methyltransferase; prenylated protein methyltransferase; prenylcysteine carboxylmethyltransferase [misleading]; prenylcysteine carboxymethyltransferase [misleading]; prenylcysteine methyltransferase; protein C-terminal farnesylcysteine O-methyltransferase; protein S-farnesylcysteine C-terminal methyltransferase; protein-S-isoprenylcysteine O-methyltransferase): S-Adenosyl-L-methionine + PROTEIN-C-TERMINAL-S-ETC-CYSTEINE = S-Adenosyl-homocysteine + PROTEIN-C-TERMINAL-S-FARNESYL-L-CYSTEINE
- ModelSEED rxn37907 (2.1.1.100-RXN.e; S-adenosyl-L-methionine:protein-C-terminal-S-farnesyl-L-cysteine O-methyltransferase; S-farnesylcysteine methyltransferase; farnesyl cysteine C-terminal methyltransferase; farnesyl-protein carboxymethyltransferase; farnesylated protein C-terminal O-methyltransferase; isoprenylated protein methyltransferase; prenylated protein methyltransferase; prenylcysteine carboxylmethyltransferase [misleading]; prenylcysteine carboxymethyltransferase [misleading]; prenylcysteine methyltransferase; protein C-terminal farnesylcysteine O-methyltransferase; protein S-farnesylcysteine C-terminal methyltransferase; protein-S-isoprenylcysteine O-methyltransferase): S-Adenosyl-L-methionine + PROTEIN-C-TERMINAL-S-ETC-CYSTEINE = S-Adenosyl-homocysteine + PROTEIN-C-TERMINAL-S-FARNESYL-L-CYSTEINE
